Organism: Francisella tularensis subsp. holarctica (strain LVS)

Member: 3-demethoxyubiquinol 3-hydroxylase, gene coq7 (FTL_0989), UniProt Q2A3K5, EC 1.14.99.60
  a 5-methoxy-2-methyl-3-(all-trans-polyprenyl)benzene-1,4-diol + AH2 + O2 = a 3-demethylubiquinol + A + H2O [RHEA:50908]
  Cofactors: Fe cation
  Location: Cell membrane; Peripheral membrane protein
  Evidence for the pathway: by sequence model
Member: 4-hydroxybenzoate octaprenyltransferase, gene ubiA (FTL_0355), UniProt Q2A564, EC 2.5.1.39
  all-trans-octaprenyl diphosphate + 4-hydroxybenzoate = 4-hydroxy-3-(all-trans-octaprenyl)benzoate + diphosphate [RHEA:27782]
  Cofactors: Mg(2+)
  Location: Cell inner membrane; Multi-pass membrane protein
  Function: Catalyzes the prenylation of para-hydroxybenzoate (PHB) with an all-trans polyprenyl group. Mediates the second step in the final reaction sequence of ubiquinone-8 (UQ-8) biosynthesis, which is the condensation of the polyisoprenoid side chain with PHB, generating the first membrane-bound Q intermediate 3-octaprenyl-4-hydroxybenzoate.
  Evidence for the pathway: by sequence model
Member: Ubiquinone/menaquinone biosynthesis C-methyltransferase UbiE, gene ubiE (FTL_0405), UniProt Q2A524, EC 2.1.1.163, 2.1.1.201
  a 2-demethylmenaquinol + S-adenosyl-L-methionine = a menaquinol + S-adenosyl-L-homocysteine + H(+) [RHEA:42640]
  a 2-methoxy-6-(all-trans-polyprenyl)benzene-1,4-diol + S-adenosyl-L-methionine = a 5-methoxy-2-methyl-3-(all-trans-polyprenyl)benzene-1,4-diol + S-adenosyl-L-homocysteine + H(+) [RHEA:28286]
  Evidence for the pathway: by sequence model

Pathway: ubiquinone biosynthesis (cofactor biosynthesis) in Francisella tularensis subsp. holarctica (strain LVS).
